Organisms with evidence: Isochrysis galbana, Homo sapiens, Rebecca salina, Euglena gracilis, Mortierella alpina, Physcomitrium patens
Source: MetaCyc

Reaction steps:
1. malonyl-CoA + linoleoyl-CoA + H+ => (11Z,14Z)-3-oxoicosadienoyl-CoA + CO2 + coenzyme A (EC 2.3.1.199)
   enzyme: 3-oxo-(11Z,14Z)-icosa-11,14-dienoyl-CoA synthase [Isochrysis galbana], encoded by ASE1 (Q8W213), ASE2 (D3YQ70)
   enzyme: (11Z,14Z)-3-oxoicosadienoyl-CoA synthase [Homo sapiens], encoded by ELOVL7 (A1L3X0); located in endoplasmic reticulum membrane, endoplasmic reticulum
2. (11Z,14Z)-3-oxoicosadienoyl-CoA + NADPH + H+ => (3R,11Z,14Z)-3-hydroxyicosadienoyl-CoA + NADP+ (EC 1.1.1.330)
   no enzyme is linked to this step in the database
3. (3R,11Z,14Z)-3-hydroxyicosadienoyl-CoA => (2E,11Z,14Z)-icosatrienoyl-CoA + H2O (EC 4.2.1.134)
   enzyme: enoyl-CoA hydratase (peroxisomal multifunctional enzyme type 2), gene not recorded
4. (2E,11Z,14Z)-icosatrienoyl-CoA + NADPH + H+ => (11Z,14Z)-icosadienoyl-CoA + NADP+ (EC 1.3.1.93)
   no enzyme is linked to this step in the database
5. (11Z,14Z)-icosadienoyl-CoA + a glycerolipid => a [glycerolipid]-(11Z,14Z)-icosadienoate + coenzyme A (EC 2.3.1.-)
   no enzyme is linked to this step in the database
6. a [glycerolipid]-(11Z,14Z)-icosadienoate + oxygen + 2 ferrocytochrome b5 + 2 H+ => a [glycerolipid]-di-homo-γ-linolenate + 2 H2O + 2 ferricytochrome b5 (EC 1.14.19.4)
   enzyme: icosadienoyl-lipid 8-desaturase [Rebecca salina], encoded by D8Des (A4KDP1)
   enzyme: icosadienoyl-lipid 8-desaturase [Euglena gracilis], encoded by efd1 (Q9SWQ9)
7. a [glycerolipid]-di-homo-γ-linolenate + 2 ferrocytochrome b5 + oxygen + 2 H+ => a [glycerolipid]-arachidonate + 2 ferricytochrome b5 + 2 H2O (EC 1.14.19.30)
   enzyme: di-homo-γ-linolenoyle 5-desaturase, gene not recorded (protein acyl-lipid 5-desaturase)
   enzyme: di-homo-γ-linolenoyl-lipid 5-desaturase [Rebecca salina], encoded by D5Des (A4KDP0)
   enzyme: di-homo-γ-linolenoyle 5-desaturase [Mortierella alpina], encoded by DES1 (O74212)
   enzyme: di-homo-γ-linolenate Δ5 desaturase [Physcomitrella patens], encoded by DES5

Genes (8): ASE1, ASE2, ELOVL7, D8Des, efd1, D5Des, DES1, DES5

The pathway described above is: arachidonate biosynthesis IV (8-detaturase, lower eukaryotes)

Identifier: PWY-7601
Pathway class: Arachidonate Biosynthesis
Expected taxonomic range: Eukaryota
